IR and IGF family signaling pathway
Targeting Insulin and Insulin-Like Growth Factor Pathways in Epithelial Ovarian Cancer. Marie-Claude Beauchamp, et al. J Oncol. 2010;2010:257058. PMC2804114, F1

IR and IGF family signaling pathway. Upon the binding of the ligand, the activated receptor will undergo autophosphorylation and in turn will phosphorylate IRS and SHC. Activated IRS will recruit GRB to the phosphorylated form of SHC adaptor protein. The SHC-GRB complex will induce RAS and turn on the MAPK/ERK pathway, inducing cell proliferation and survival. Phospho-IRS will also stimulate the PI3 kinase to phosphorylate AKT thus initiating its downstream effectors such as mTOR, promoting translation, proliferation, and cell survival. Generally, activated AKT will have an inhibitory effect on TSC2, allowing Rheb-GDP to be converted to its GTP-bound state, thereby activating mTOR and its downstream signaling molecules to promote cellular translation. Three different potential targeted therapies are underway of investigation in ovarian cancer, including IGF-IR antibodies, IGF-IR kinase inhibitors, and AMPK activators such as metformin.

Automatic matches of the figure's words to Homo sapiens gene names (unchecked): TSC2, MTOR, RHEB
